A compound

## Properties
  Formula: C22H24Br2N10O2
  Exact mass: 618.0450
  Mol weight: 620.30

Name of this compound: Sceptrin
KEGG compound C17166

## Cross-references
  CAS: 79638-16-7
  PubChem: 96023607
  NIKKAJI: J511.301F
